# Calcification of joints and arteries
KEGG disease H00824
Category: Cardiovascular disease

Calcification of joints and arteries is a condition in which calcifications of the lower-extremity arteries and articular capsules of hand and foot occur. Affected individuals harbor mutations in NT5E encoding CD73 that converts AMP to adenosine.

Genes:
  NT5E (5'-nucleotidase ecto)

Pathways:
  Purine metabolism (hsa00230)
  Pyrimidine metabolism (hsa00240)
  Nicotinate and nicotinamide metabolism (hsa00760)

Classification:
  Human diseases in ICD-11 classification > 11 Diseases of the circulatory system > Diseases of arteries or arterioles > BD52  Certain specified disorders of arteries or arterioles

Cross-references:
  ICD-11: BD52.Y
  MeSH: C565891
  OMIM: 211800

References:
  St Hilaire C et al. NT5E mutations and arterial calcifications. N Engl J Med 364:432-42 (2011) PMID:21288095 [description, gene]
